rno-miR-200a-5p
Rattus norvegicus, miRTarBase

Content: experimentally tested microRNA to target interactions; genes are those of the organism named

Repressed targets with strong evidence (1):
- Errfi1 (ERBB receptor feedback inhibitor 1): Luciferase reporter assay, qRT-PCR, Western blot (site CTAGCGGCCGCTGGTTCCTATTCAGTATTTCCTGGGGATTG, CTAGCGGCCGCTGGTTCCTATTACTCGCGTCCTGGGGATTG); PMID 26466330
